TLR5-NFKB signaling pathway
KEGG network element N01566, Homo sapiens
Type: Reference

## Definition
TLR5 -> (MYD88) -> (IRAK4+IRAK1) -> (TRAF6+TAK1+TAB2) -> IKK -> NFKBIA -> NFKB => (TNF,IL6,IL12A,IL12B)

## Steps
1. TLR5 activates (MYD88).
2. (MYD88) activates (IRAK4+IRAK1).
3. (IRAK4+IRAK1) activates (TRAF6+TAK1+TAB2) (TRAF6+MAP3K7+TAB2).
4. (TRAF6+TAK1+TAB2) activates IKK (CHUK+IKBKB+IKBKG).
5. IKK acts upstream of NFKBIA.
6. NFKBIA acts upstream of NFKB (NFKB1+RELA).
7. NFKB induces expression of (TNF,IL6,IL12A,IL12B).

## Genes
TLR5; toll like receptor 5 (GeneID 7100)
MYD88; MYD88 innate immune signal transduction adaptor (GeneID 4615)
IRAK4; interleukin 1 receptor associated kinase 4 (GeneID 51135)
IRAK1; interleukin 1 receptor associated kinase 1 (GeneID 3654)
TRAF6; TNF receptor associated factor 6 (GeneID 7189)
MAP3K7; mitogen-activated protein kinase kinase kinase 7 (GeneID 6885)
TAB2; TGF-beta activated kinase 1 (MAP3K7) binding protein 2 (GeneID 23118)
CHUK; component of inhibitor of nuclear factor kappa B kinase complex (GeneID 1147)
IKBKB; inhibitor of nuclear factor kappa B kinase subunit beta (GeneID 3551)
IKBKG; inhibitor of nuclear factor kappa B kinase regulatory subunit gamma (GeneID 8517)
NFKBIA; NFKB inhibitor alpha (GeneID 4792)
NFKB1; nuclear factor kappa B subunit 1 (GeneID 4790)
RELA; RELA proto-oncogene, NF-kB subunit (GeneID 5970)
TNF; tumor necrosis factor (GeneID 7124)
IL6; interleukin 6 (GeneID 3569)
IL12A; interleukin 12A (GeneID 3592)
IL12B; interleukin 12B (GeneID 3593)

## Network maps
TLR signaling (nt06517)

## Pathways
Toll-like receptor signaling pathway (hsa04620)

## References
O'Neill LA and Bowie AG. The family of five: TIR-domain-containing adaptors in Toll-like receptor signalling. Nat Rev Immunol 7:353-64 (2007) doi:10.1038/nri2079
O'Neill LA et al. The history of Toll-like receptors - redefining innate immunity. Nat Rev Immunol 13:453-60 (2013) doi:10.1038/nri3446
Yang L and Seki E. Toll-like receptors in liver fibrosis: cellular crosstalk and mechanisms. Front Physiol 3:138 (2012) doi:10.3389/fphys.2012.00138
